RPL4: pathway-derived functional interactions
Reactome functional interaction network. Organism: Homo sapiens.

- RPL4 acts on [catalysis, same complex, shared input] EEF1A1.
- RPL4 acts on [catalysis] EIF2S1, EIF2S2, EIF2S3.
- RPL4 acts on and is acted on by [catalysis, same complex, shared input] FAU, RPL10, RPL10A, RPL11, RPL12, RPL13, RPL13A, RPL14, RPL15, RPL17, RPL18, RPL18A, RPL19, RPL21, RPL22, RPL23, RPL23A, RPL24, RPL26, RPL27, RPL27A, RPL28, RPL29, RPL3, RPL30, RPL31, RPL32, RPL34, RPL35, RPL35A, RPL36, RPL36A, RPL37, RPL37A, RPL38, RPL39, RPL41, RPL5, RPL6, RPL7, RPL7A, RPL8, RPL9, RPLP0, RPLP1, RPLP2, RPS10, RPS11, RPS12, RPS13, RPS14, RPS15, RPS15A, RPS16, RPS17, RPS18, RPS19, RPS2, RPS20, RPS21, RPS23, RPS24, RPS25, RPS26, RPS27, RPS27A, RPS28, RPS29, RPS3, RPS3A, RPS4X, RPS4Y1, RPS5, RPS6, RPS7, RPS8, RPS9, RPSA, UBA52.
- RPL4 is acted on by [activation] DNAJC3, GRSF1.
- RPL4 is acted on by [catalysis, same complex, shared input] SECISBP2.
- RPL4 is acted on by [catalysis] SEC11A, SEC11C, SPCS1, SPCS2, SPCS3.
- RPL4 is functionally linked, without direction, to [same complex, shared input] CASC3, DDOST, EEFSEC, EIF4A3, EIF4G1, EIF5B, ETF1, GSPT1, GSPT2, IMPACT, MAGOH, MAGOHB, NCBP1, NCBP2, PABPC1, PPP2CA, PPP2R1A, PPP2R2A, RBM8A, RNPS1, RPN1, RPN2, SEC61B, SEC61G, SMG1, SMG5, SMG6, SMG7, SMG8, SMG9, SRP14, SRP19, SRP54, SRP68, SRP72, SRP9, SRPRA, SRPRB, SSR1, SSR2, SSR3, SSR4, TRAM1, UPF1, UPF2, UPF3A, UPF3B.
- RPL4 is functionally linked, without direction, to [same complex] EIF2AK4, GCN1.
- RPL4 is functionally linked, without direction, to [shared input] DCP1A, EEF2, EIF1AX, PNRC2.